A compound

[Reactions]
- ATP + L-Cysteine + this compound <=> AMP + Diphosphate + L-Cysteinyl-tRNA(Cys) (R03650, EC 6.1.1.16)
- O-Phospho-L-serine + this compound + ATP <=> O-Phosphoseryl-tRNA(Cys) + Diphosphate + AMP (R08576, EC 6.1.1.27)

Name of this compound: tRNA(Cys)
KEGG compound C01639

[Comment]
- Generic compound in reaction hierarchy

[Cross-references]
- PubChem: 4788
- ChEBI: 29167
